MNXR101857: Beta-N-acetylhexosaminidase A, lysosomal

Reaction: 2 N-acetyl-D-glucosamine + sulfate + Keratan sulfate I, degradation product 8 = Keratan sulfate I, degradation product 6 + 3 H2O
Not balanced or not checked.
Compounds:
- N-acetyl-D-glucosamine (MNXM1105935; chebi:506227), C8H15NO6, charge 0, SMILES CC(=O)N[C@H]1C(O)O[C@H](CO)[C@@H](O)[C@@H]1O
- sulfate (MNXM58; chebi:16189), O4S, charge -2, SMILES O=S(=O)([O-])[O-]
- Keratan sulfate I, degradation product 8 (MNXM8805; biggM:ksi_deg8)
- Keratan sulfate I, degradation product 6 (MNXM8804; biggM:ksi_deg6)
- H2O (WATER; mnx:WATER), H2O, charge 0, SMILES [H]O[H]

The same reaction in each source database:
- BiGG NACHEXA9ly (Beta-N-acetylhexosaminidase A, lysosomal): 2 N-Acetyl-D-glucosamine + H+ + Keratan sulfate I, degradation product 8 + Sulfate = 3 H2O H2O + Keratan sulfate I, degradation product 6
